The proposed mechanisms for the inhibitory effects of MS-275 on osteogenesis in VICs
HDAC I inhibitor regulates RUNX2 transactivation through canonical and non-canonical Wnt signaling in aortic valvular interstitial cells. Shao-Jung Li, et al. Am J Transl Res. 2019;11(2):744-754. PMC6413278, F7

Schematic illustration of the proposed mechanisms for the inhibitory effects of MS-275 on osteogenesis in VICs. MS-275 regulates RUNX2 expressions via canonical and non-canonical Wnt/β-catenin signaling pathway in VICs. MS-275 works as a coordinated inhibitor of GSK-3β and β-catenin, which results in the down-regulation of RUNX2 gene transcription and protein expression in OST medium-treated VICs. This effect may lead to osteogenesis inhibition in VICs.

Text mining of the figure suggests these Homo sapiens genes: ROR2, GSK3B, CTNNB1, RHOA, LRP6, LRP5
